TLG2 (SGD:S000005378)
Organism: Saccharomyces cerevisiae S288C
Type: Gene Ontology causal activity model

Annotated activities:
- TLG2 has SNAP receptor activity [direct assay: PMID 11739407]
- TLG2 acts in obsolete protein exit from endoplasmic reticulum [genetic interaction: PMID 18753406]
- TLG2 acts in cytoplasm to vacuole targeting by the Cvt pathway [mutant phenotype: PMID 10545112]
- TLG2 acts in mannosyl-inositol phosphorylceramide metabolic process [genetic interaction: PMID 18753406]
- TLG2 acts in Golgi to vacuole transport [genetic interaction: PMID 18753406]
- TLG2 acts in endocytosis [mutant phenotype: PMID 9427746]
- TLG2 acts in protein secretion [mutant phenotype: PMID 22753847]
- TLG2 acts in inositol phosphoceramide metabolic process [mutant phenotype: PMID 18753406]
- TLG2 acts in vesicle fusion [direct assay: PMID 11739407]
Other statements:
- TLG2 (located in endosome membrane) [direct assay: PMID 9565594]
- TLG2 (located in trans-Golgi network) [direct assay: PMID 9427746]
- TLG2 (part of SNARE complex) [physical interaction: PMID 10397773]